A biochemical reaction

[Equation]
17-Dehydrostemmadenine + NADP+ <=> 3,17-Didehydrostemmadenine + NADPH

[Compounds]
* NADPH (C00005, C21H30N7O17P3)
* NADP+ (C00006, C21H29N7O17P3)
* 3,17-Didehydrostemmadenine (C22936, C21H23N2O3)
* 17-Dehydrostemmadenine (C22937)

[Substrate-product pairs]
* 3,17-Didehydrostemmadenine / 17-Dehydrostemmadenine (RC03594)

[Pathways]
* Indole alkaloid biosynthesis (map00901)
* Metabolic pathways (map01100)
* Biosynthesis of secondary metabolites (map01110)

[Modules]
* Vinblastine biosynthesis, geissoschizine => vinblastine (M00965)

This reaction is 17-dehydrostemmadenine:NADP+ 3(4)-oxidoreductase.
KEGG reaction R13348

[Enzymes]
* 3,17-didehydrostemmadenine reductase (EC 1.5.1.56)

[Orthologs]
* 3,17-didehydrostemmadenine reductase (REDOX1, K27789)

[References]
* Qu Y et al. Solution of the multistep pathway for assembly of corynanthean, strychnos, iboga, and aspidosperma monoterpenoid indole alkaloids from 19E-geissoschizine. Proc Natl Acad Sci U S A 115:3180-3185 (2018) PMID:29511102
